Caption: Synthesis pathway for eugenol-based monomers.
Paper: Cardanol and Eugenol Based Flame Retardant Epoxy Monomers for Thermostable Networks. Yvan Ecochard, et al. Molecules. 2019 May;24(9):1818. PMC6540237, S1
Pathway figure: Synthesis pathway for eugenol-based monomers
